Prostaglandin D1 (cpd03858) in ModelSEED biochemistry

formula C20H33O5, charge -1, mass 353.0; SMILES CCCCC[C@H](O)/C=C/[C@H]1C(=O)C[C@H](O)[C@@H]1CCCCCCC(=O)[O-]; InChIKey CIMMACURCPXICP-PNQRDDRVSA-M

Synonyms: (13E,15S)-9a,15-dihydroxy-11-oxoprost-13-en-1-oate; (13E,15S)-9alpha,15-dihydroxy-11-oxoprost-13-en-1-oate; 5-Hydroxy-2-(3-hydroxy-1-octenyl)-3-oxocyclopentaneheptanoate; PGD1

KEGG C06438; MetaCyc CPD-24706; ChEBI 79010

Formed in:
- prostaglandin H1 => Prostaglandin D1 (rxn52958)
Consumed in:
- Prostaglandin D1 => 13,14-dihydro-15-oxo-prostaglandin E1 (rxn60716)